Tetrahydrofolate interconversion in Nitratiruptor sp. (strain SB155-2)

Class: One-carbon metabolism

Member: Bifunctional protein FolD, gene folD (NIS_0711), UniProt A6Q2W6, EC 1.5.1.5, 3.5.4.9
  (6R)-5,10-methylene-5,6,7,8-tetrahydrofolate + NADP(+) = (6R)-5,10-methenyltetrahydrofolate + NADPH [RHEA:22812]
  (6R)-5,10-methenyltetrahydrofolate + H2O = (6R)-10-formyltetrahydrofolate + H(+) [RHEA:23700]
  Evidence for the pathway: by sequence model
Member: Serine hydroxymethyltransferase, gene glyA (NIS_1178), UniProt A6Q478, EC 2.1.2.1
  (6R)-5,10-methylene-5,6,7,8-tetrahydrofolate + glycine + H2O = (6S)-5,6,7,8-tetrahydrofolate + L-serine [RHEA:15481]
  Cofactors: pyridoxal 5'-phosphate
  Location: Cytoplasm
  Evidence for the pathway: by sequence model
